NadQ regulon
Psychrobacter arcticum 273-4, RegPrecise 3

Biological process: NAD biosynthesis
Regulator family: NadQ
Regulator locus tag: Psyc_0633
Regulog: NadQ - Moraxellaceae
Regulator type: Transcription factor
Regulation mode: repressor
Size: 4 genes in 3 operons
Method: comparative genomics reconstruction; positions are relative to the first gene's start codon

Regulated operons:
- nadA-nadB. Site: TTATGCTCAAAATGAGCATAA at -107 (score 6.8). Genes: nadA (Psyc_0632): Quinolinate synthetase (EC 4.1.99.-); nadB (Psyc_0631): L-aspartate oxidase (EC 1.4.3.16).
- nadQ. Site: TTATGCTCATTTTGAGCATAA at -186 (score 6.8). Genes: nadQ (Psyc_0633): Transcriptional regulator of NAD metabolism, COG4111 family.
- nadC. Site: TTATGCTCATTTTGAGTTTAA at -83 (score 6.2). Genes: nadC (Psyc_0634): Quinolinate phosphoribosyltransferase [decarboxylating] (EC 2.4.2.19).
